formaldehyde oxidation II (glutathione-dependent)

Organism: Homo sapiens
Source: HumanCyc 17.1

Reaction steps:
1. formaldehyde + glutathione => S-hydroxymethylglutathione (EC 4.4.1.22; RXN-2961)
   no enzyme is linked to this step in the database
2. NAD(P)+ + S-hydroxymethylglutathione => NAD(P)H + H+ + S-formylglutathione (EC 1.1.1.284; RXN-2962)
   enzyme: Alcohol dehydrogenase class-3, encoded by ADH5
3. H2O + S-formylglutathione => H+ + formate + glutathione (EC 3.1.2.12; S-FORMYLGLUTATHIONE-HYDROLASE-RXN)
   enzyme: S-formylglutathione hydrolase, encoded by ESD; located in cytoplasmic membrane-bounded vesicle
   enzyme: S-formylglutathione hydrolase, encoded by ESD; inhibited by 5,5'-dithio-bis-2-nitrobenzoate, Ca2+, 2,4,6-trinitrobenzene sulfonate, glutathione (competitive), Hg2+; evidence: experimental, PMID 4436331. Note: S-formylglutathione hydrolase is a glutathione thiol esterase found in bacteria, plants and animals. This human S-formylglutathione hydrolase was purified from liver cells, and is one of at least three thiol esterases present in human liver.
   enzyme: S-formylglutathione hydrolase, encoded by ESD

Genes (2): ADH5, ESD

Identifier: PWY-1801
Synonyms: formaldehyde oxidation II (GSH-dependent)
Pathway class: Formaldehyde Oxidation
Evidence: computational, experimental
References: PMID 16567800, 1731906

Summary:
General Background The detoxification of the highly toxic formaldehyde is a major biochemical necessity for most life forms. In the case of methylotrophic bacteria, formaldehyde is not just a toxic compound, but also a central intermediate. It has been suggested that the formaldehyde concentration in the cytoplasm of a methylotroph would rise to 100mM in less than 1 minute if formaldehyde consumption would stop [PMID 11073907]. Several different pathways for Formaldehyde Oxidation are known in bacteria, encoded by unrelated or distantly related genes. About This Pathway Perhaps the best characterized is the pathway involving NAD- and glutathione-dependent formaldehyde dehydrogenase (GSH-FDH) and S-formylglutathione hydrolase (FGH). GSH-FDH enzymes are a well studied class of the alcohol dehydrogenase protein family (class III ADH ) [PMID 1872853] that have been discovered in both prokaryotes and eukaryotes. Unlike many alcohol dehydrogenase enzymes, GSH-FDH do not exhibit appreciable activity with short aliphatic alcohols. Instead, GSH-FDH enzymes catalyze the NAD-dependent oxidation of long-chain alcohols or hydroxylated fatty acids. Specifically, S-hydroxymethylglutathione (HMGSH), an adduct formed spontaneously by glutathione (GSH) and formaldehyde (HCHO), is both the preferred in vitro and presumed in vivo substrate for GSHFDH enzymes. Even though it is formed spontaneously, in certain bacteria S-hydroxymethylglutathione production is accelerated by a dedicated enzyme, S-(hydroxymethyl)glutathione synthase [PMID 8631716, 8892832, 11173978, 12904537, 7798140, 12196016].
